norrubrofusarin + S-adenosyl-L-methionine = rubrofusarin + S-adenosyl-L-homocysteine + H(+)
Rhea reaction RHEA:62684

Left side:
- norrubrofusarin [norrubrofusarin(1−)]: CHEBI:145839; formula C14H9O5, charge -1; SMILES Cc1cc(=O)c2c([O-])c3c(O)cc(O)cc3cc2o1
- S-adenosyl-L-methionine [S-adenosyl-L-methionine zwitterion]: CHEBI:59789; formula C15H23N6O5S, charge 1; SMILES C[S+](CC[C@H]([NH3+])C(=O)[O-])C[C@H]1O[C@@H](n2cnc3c(N)ncnc32)[C@H](O)[C@@H]1O
Right side:
- rubrofusarin [rubrofusarin(1−)]: CHEBI:145894; formula C15H11O5, charge -1; SMILES COc1cc(O)c2c([O-])c3c(=O)cc(C)oc3cc2c1
- S-adenosyl-L-homocysteine [S-adenosyl-L-homocysteine zwitterion]: CHEBI:57856; formula C14H20N6O5S, charge 0; SMILES Nc1ncnc2c1ncn2[C@@H]1O[C@H](CSCC[C@H]([NH3+])C(=O)[O-])[C@@H](O)[C@H]1O
- H(+) [hydron]: CHEBI:15378; formula H, charge 1; SMILES [H+]
Reaction SMILES (left to right): CC1=CC(=O)C2=C([O-])C3=C(C=C(O)C=C3O)C=C2O1.C[S+](CC[C@H]([NH3+])C(=O)[O-])C[C@H]1O[C@@H](N2C=NC3=C2N=CN=C3N)[C@H](O)[C@@H]1O>>COC1=CC2=C/C3=C(C(=O)C=C(C)O3)/C([O-])=C\2C(O)=C1.NC1=NC=NC2=C1N=CN2[C@@H]1O[C@H](CSCC[C@H]([NH3+])C(=O)[O-])[C@@H](O)[C@H]1O.[H+]
Status: approved, chemically balanced.
Cross-references: MetaCyc RXN-16923

Enzymes curated in Swiss-Prot (1 proteins, 1 organisms):
- Gibberella zeae (strain ATCC MYA-4620 / CBS 123657 / FGSC 9075 / NRRL 31084 / PH-1) (Wheat head blight fungus) (Fusarium graminearum): aurJ, O-methyltransferase aurJ (I1RF60; physiological direction left-to-right; experimental; PMID:23557488)

Literature: PMID:23557488
